rhto: Reactions with no subsystem (part 4 of 20)
Organism: Rhodotorula toruloides
2946 reactions and 324 genes.

502. TAG (1-18:3, 2-18:3, 3-18:0) transport, ER membrane-lipid particle (t_1174)
   triglyceride (1-18:3, 2-18:3, 3-18:0) [endoplasmic reticulum membrane] <=> triglyceride (1-18:3, 2-18:3, 3-18:0) [lipid particle]

503. PC (1-18:0, 2-18:2) diacylglycerol (1-18:0, 2-18:2) acyltransferase, ER membrane (t_0779)
   diglyceride (1-18:0, 2-18:2) + phosphatidylcholine (1-18:0, 2-18:2) <=> triglyceride (1-18:0, 2-18:2, 3-18:0) + 1-acylglycerophosphocholine (18:2)  (endoplasmic reticulum membrane)
   Genes: RHTO_01945

504. PE (1-18:0, 2-18:1) diacylglycerol (1-18:0, 2-18:2) acyltransferase, ER membrane (t_0711)
   diglyceride (1-18:0, 2-18:2) + phosphatidylethanolamine (1-18:0, 2-18:1) <=> triglyceride (1-18:0, 2-18:2, 3-18:0) + 1-acylglycerophosphoethanolamine (18:1)  (endoplasmic reticulum membrane)
   Genes: RHTO_01945

505. PE (1-18:0, 2-18:2) diacylglycerol (1-18:0, 2-18:2) acyltransferase, ER membrane (t_0732)
   diglyceride (1-18:0, 2-18:2) + phosphatidylethanolamine (1-18:0, 2-18:2) <=> triglyceride (1-18:0, 2-18:2, 3-18:0) + 1-acylglycerophosphoethanolamine (18:2)  (endoplasmic reticulum membrane)
   Genes: RHTO_01945

506. PC (1-18:0, 2-18:1) diacylglycerol (1-18:0, 2-18:2) acyltransferase, ER membrane (t_0758)
   diglyceride (1-18:0, 2-18:2) + phosphatidylcholine (1-18:0, 2-18:1) <=> triglyceride (1-18:0, 2-18:2, 3-18:0) + 1-acylglycerophosphocholine (18:1)  (endoplasmic reticulum membrane)
   Genes: RHTO_01945

507. PC (1-18:0, 2-18:1) diacylglycerol (1-18:2, 2-18:1) acyltransferase, ER membrane (t_0756)
   diglyceride (1-18:2, 2-18:1) + phosphatidylcholine (1-18:0, 2-18:1) <=> triglyceride (1-18:2, 2-18:1, 3-18:0) + 1-acylglycerophosphocholine (18:1)  (endoplasmic reticulum membrane)
   Genes: RHTO_01945

508. PE (1-18:0, 2-18:1) diacylglycerol (1-18:2, 2-18:1) acyltransferase, ER membrane (t_0709)
   diglyceride (1-18:2, 2-18:1) + phosphatidylethanolamine (1-18:0, 2-18:1) <=> triglyceride (1-18:2, 2-18:1, 3-18:0) + 1-acylglycerophosphoethanolamine (18:1)  (endoplasmic reticulum membrane)
   Genes: RHTO_01945

509. PE (1-18:0, 2-18:1) diacylglycerol (1-18:2, 2-18:2) acyltransferase, ER membrane (t_0712)
   diglyceride (1-18:2, 2-18:2) + phosphatidylethanolamine (1-18:0, 2-18:1) <=> triglyceride (1-18:2, 2-18:2, 3-18:0) + 1-acylglycerophosphoethanolamine (18:1)  (endoplasmic reticulum membrane)
   Genes: RHTO_01945

510. PE (1-18:0, 2-18:2) diacylglycerol (1-18:2, 2-18:2) acyltransferase, ER membrane (t_0733)
   diglyceride (1-18:2, 2-18:2) + phosphatidylethanolamine (1-18:0, 2-18:2) <=> triglyceride (1-18:2, 2-18:2, 3-18:0) + 1-acylglycerophosphoethanolamine (18:2)  (endoplasmic reticulum membrane)
   Genes: RHTO_01945

511. PC (1-18:0, 2-18:1) diacylglycerol (1-18:2, 2-18:2) acyltransferase, ER membrane (t_0759)
   diglyceride (1-18:2, 2-18:2) + phosphatidylcholine (1-18:0, 2-18:1) <=> triglyceride (1-18:2, 2-18:2, 3-18:0) + 1-acylglycerophosphocholine (18:1)  (endoplasmic reticulum membrane)
   Genes: RHTO_01945

512. PC (1-18:0, 2-18:2) diacylglycerol (1-18:2, 2-18:2) acyltransferase, ER membrane (t_0780)
   diglyceride (1-18:2, 2-18:2) + phosphatidylcholine (1-18:0, 2-18:2) <=> triglyceride (1-18:2, 2-18:2, 3-18:0) + 1-acylglycerophosphocholine (18:2)  (endoplasmic reticulum membrane)
   Genes: RHTO_01945

513. PC (1-18:0, 2-18:2) diacylglycerol (1-18:3, 2-18:2) acyltransferase, ER membrane (t_0781)
   diglyceride (1-18:3, 2-18:2) + phosphatidylcholine (1-18:0, 2-18:2) <=> triglyceride (1-18:3, 2-18:2, 3-18:0) + 1-acylglycerophosphocholine (18:2)  (endoplasmic reticulum membrane)
   Genes: RHTO_01945

514. PE (1-18:0, 2-18:1) diacylglycerol (1-18:3, 2-18:2) acyltransferase, ER membrane (t_0713)
   diglyceride (1-18:3, 2-18:2) + phosphatidylethanolamine (1-18:0, 2-18:1) <=> triglyceride (1-18:3, 2-18:2, 3-18:0) + 1-acylglycerophosphoethanolamine (18:1)  (endoplasmic reticulum membrane)
   Genes: RHTO_01945

515. PE (1-18:0, 2-18:2) diacylglycerol (1-18:3, 2-18:2) acyltransferase, ER membrane (t_0734)
   diglyceride (1-18:3, 2-18:2) + phosphatidylethanolamine (1-18:0, 2-18:2) <=> triglyceride (1-18:3, 2-18:2, 3-18:0) + 1-acylglycerophosphoethanolamine (18:2)  (endoplasmic reticulum membrane)
   Genes: RHTO_01945

516. PC (1-18:0, 2-18:1) diacylglycerol (1-18:3, 2-18:2) acyltransferase, ER membrane (t_0760)
   diglyceride (1-18:3, 2-18:2) + phosphatidylcholine (1-18:0, 2-18:1) <=> triglyceride (1-18:3, 2-18:2, 3-18:0) + 1-acylglycerophosphocholine (18:1)  (endoplasmic reticulum membrane)
   Genes: RHTO_01945

517. PC (1-18:0, 2-18:1) diacylglycerol (1-18:0, 2-18:3) acyltransferase, ER membrane (t_0761)
   diglyceride (1-18:0, 2-18:3) + phosphatidylcholine (1-18:0, 2-18:1) <=> triglyceride (1-18:0, 2-18:3, 3-18:0) + 1-acylglycerophosphocholine (18:1)  (endoplasmic reticulum membrane)
   Genes: RHTO_01945

518. PE (1-18:0, 2-18:1) diacylglycerol (1-18:0, 2-18:3) acyltransferase, ER membrane (t_0714)
   diglyceride (1-18:0, 2-18:3) + phosphatidylethanolamine (1-18:0, 2-18:1) <=> triglyceride (1-18:0, 2-18:3, 3-18:0) + 1-acylglycerophosphoethanolamine (18:1)  (endoplasmic reticulum membrane)
   Genes: RHTO_01945

519. PE (1-18:0, 2-18:2) diacylglycerol (1-18:0, 2-18:3) acyltransferase, ER membrane (t_0735)
   diglyceride (1-18:0, 2-18:3) + phosphatidylethanolamine (1-18:0, 2-18:2) <=> triglyceride (1-18:0, 2-18:3, 3-18:0) + 1-acylglycerophosphoethanolamine (18:2)  (endoplasmic reticulum membrane)
   Genes: RHTO_01945

520. PE (1-18:0, 2-18:3) diacylglycerol (1-18:0, 2-18:3) acyltransferase, ER membrane (t_0744)
   diglyceride (1-18:0, 2-18:3) + phosphatidylethanolamine (1-18:0, 2-18:3) <=> triglyceride (1-18:0, 2-18:3, 3-18:0) + 1-acylglycerophosphoethanolamine (18:3)  (endoplasmic reticulum membrane)
   Genes: RHTO_01945

521. PC (1-18:0, 2-18:2) diacylglycerol (1-18:0, 2-18:3) acyltransferase, ER membrane (t_0782)
   diglyceride (1-18:0, 2-18:3) + phosphatidylcholine (1-18:0, 2-18:2) <=> triglyceride (1-18:0, 2-18:3, 3-18:0) + 1-acylglycerophosphocholine (18:2)  (endoplasmic reticulum membrane)
   Genes: RHTO_01945

522. PC (1-18:0, 2-18:3) diacylglycerol (1-18:0, 2-18:3) acyltransferase, ER membrane (t_0791)
   diglyceride (1-18:0, 2-18:3) + phosphatidylcholine (1-18:0, 2-18:3) <=> triglyceride (1-18:0, 2-18:3, 3-18:0) + 1-acylglycerophosphocholine (18:3)  (endoplasmic reticulum membrane)
   Genes: RHTO_01945

523. PC (1-18:0, 2-18:3) diacylglycerol (1-18:3, 2-18:3) acyltransferase, ER membrane (t_0792)
   diglyceride (1-18:3, 2-18:3) + phosphatidylcholine (1-18:0, 2-18:3) <=> triglyceride (1-18:3, 2-18:3, 3-18:0) + 1-acylglycerophosphocholine (18:3)  (endoplasmic reticulum membrane)
   Genes: RHTO_01945

524. PE (1-18:0, 2-18:1) diacylglycerol (1-18:3, 2-18:3) acyltransferase, ER membrane (t_0715)
   diglyceride (1-18:3, 2-18:3) + phosphatidylethanolamine (1-18:0, 2-18:1) <=> triglyceride (1-18:3, 2-18:3, 3-18:0) + 1-acylglycerophosphoethanolamine (18:1)  (endoplasmic reticulum membrane)
   Genes: RHTO_01945

525. PE (1-18:0, 2-18:2) diacylglycerol (1-18:3, 2-18:3) acyltransferase, ER membrane (t_0736)
   diglyceride (1-18:3, 2-18:3) + phosphatidylethanolamine (1-18:0, 2-18:2) <=> triglyceride (1-18:3, 2-18:3, 3-18:0) + 1-acylglycerophosphoethanolamine (18:2)  (endoplasmic reticulum membrane)
   Genes: RHTO_01945

526. PE (1-18:0, 2-18:3) diacylglycerol (1-18:3, 2-18:3) acyltransferase, ER membrane (t_0745)
   diglyceride (1-18:3, 2-18:3) + phosphatidylethanolamine (1-18:0, 2-18:3) <=> triglyceride (1-18:3, 2-18:3, 3-18:0) + 1-acylglycerophosphoethanolamine (18:3)  (endoplasmic reticulum membrane)
   Genes: RHTO_01945

527. PC (1-18:0, 2-18:1) diacylglycerol (1-18:3, 2-18:3) acyltransferase, ER membrane (t_0762)
   diglyceride (1-18:3, 2-18:3) + phosphatidylcholine (1-18:0, 2-18:1) <=> triglyceride (1-18:3, 2-18:3, 3-18:0) + 1-acylglycerophosphocholine (18:1)  (endoplasmic reticulum membrane)
   Genes: RHTO_01945

528. PC (1-18:0, 2-18:2) diacylglycerol (1-18:3, 2-18:3) acyltransferase, ER membrane (t_0783)
   diglyceride (1-18:3, 2-18:3) + phosphatidylcholine (1-18:0, 2-18:2) <=> triglyceride (1-18:3, 2-18:3, 3-18:0) + 1-acylglycerophosphocholine (18:2)  (endoplasmic reticulum membrane)
   Genes: RHTO_01945

529. PC (1-18:2, 2-18:2) diacylglycerol (1-18:3, 2-18:2) acyltransferase, ER membrane (t_0785)
   diglyceride (1-18:3, 2-18:2) + phosphatidylcholine (1-18:2, 2-18:2) <=> triglyceride (1-18:3, 2-18:2, 3-18:2) + 1-acylglycerophosphocholine (18:2)  (endoplasmic reticulum membrane)
   Genes: RHTO_01945

530. PE (1-18:2, 2-18:1) diacylglycerol (1-18:3, 2-18:2) acyltransferase, ER membrane (t_0722)
   diglyceride (1-18:3, 2-18:2) + phosphatidylethanolamine (1-18:2, 2-18:1) <=> triglyceride (1-18:3, 2-18:2, 3-18:2) + 1-acylglycerophosphoethanolamine (18:1)  (endoplasmic reticulum membrane)
   Genes: RHTO_01945

531. PE (1-18:2, 2-18:2) diacylglycerol (1-18:3, 2-18:2) acyltransferase, ER membrane (t_0738)
   diglyceride (1-18:3, 2-18:2) + phosphatidylethanolamine (1-18:2, 2-18:2) <=> triglyceride (1-18:3, 2-18:2, 3-18:2) + 1-acylglycerophosphoethanolamine (18:2)  (endoplasmic reticulum membrane)
   Genes: RHTO_01945

532. PC (1-18:2, 2-18:1) diacylglycerol (1-18:3, 2-18:2) acyltransferase, ER membrane (t_0769)
   diglyceride (1-18:3, 2-18:2) + phosphatidylcholine (1-18:2, 2-18:1) <=> triglyceride (1-18:3, 2-18:2, 3-18:2) + 1-acylglycerophosphocholine (18:1)  (endoplasmic reticulum membrane)
   Genes: RHTO_01945

533. PC (1-18:1, 2-18:1) diacylglycerol (1-18:2, 2-18:1) acyltransferase, ER membrane (t_0763)
   diglyceride (1-18:2, 2-18:1) + phosphatidylcholine (1-18:1, 2-18:1) <=> triglyceride (1-18:2, 2-18:1, 3-18:1) + 1-acylglycerophosphocholine (18:1)  (endoplasmic reticulum membrane)
   Genes: RHTO_01945

534. PE (1-18:1, 2-18:1) diacylglycerol (1-18:2, 2-18:1) acyltransferase, ER membrane (t_0716)
   diglyceride (1-18:2, 2-18:1) + phosphatidylethanolamine (1-18:1, 2-18:1) <=> triglyceride (1-18:2, 2-18:1, 3-18:1) + 1-acylglycerophosphoethanolamine (18:1)  (endoplasmic reticulum membrane)
   Genes: RHTO_01945

535. PE (1-18:1, 2-18:1) diacylglycerol (1-18:3, 2-18:1) acyltransferase, ER membrane (t_0717)
   diglyceride (1-18:3, 2-18:1) + phosphatidylethanolamine (1-18:1, 2-18:1) <=> triglyceride (1-18:3, 2-18:1, 3-18:1) + 1-acylglycerophosphoethanolamine (18:1)  (endoplasmic reticulum membrane)
   Genes: RHTO_01945

536. PC (1-18:1, 2-18:1) diacylglycerol (1-18:3, 2-18:1) acyltransferase, ER membrane (t_0764)
   diglyceride (1-18:3, 2-18:1) + phosphatidylcholine (1-18:1, 2-18:1) <=> triglyceride (1-18:3, 2-18:1, 3-18:1) + 1-acylglycerophosphocholine (18:1)  (endoplasmic reticulum membrane)
   Genes: RHTO_01945

537. PC (1-18:1, 2-18:1) diacylglycerol (1-18:2, 2-18:2) acyltransferase, ER membrane (t_0765)
   diglyceride (1-18:2, 2-18:2) + phosphatidylcholine (1-18:1, 2-18:1) <=> triglyceride (1-18:2, 2-18:2, 3-18:1) + 1-acylglycerophosphocholine (18:1)  (endoplasmic reticulum membrane)
   Genes: RHTO_01945

538. PE (1-18:1, 2-18:1) diacylglycerol (1-18:2, 2-18:2) acyltransferase, ER membrane (t_0718)
   diglyceride (1-18:2, 2-18:2) + phosphatidylethanolamine (1-18:1, 2-18:1) <=> triglyceride (1-18:2, 2-18:2, 3-18:1) + 1-acylglycerophosphoethanolamine (18:1)  (endoplasmic reticulum membrane)
   Genes: RHTO_01945

539. PE (1-18:1, 2-18:1) diacylglycerol (1-18:3, 2-18:2) acyltransferase, ER membrane (t_0719)
   diglyceride (1-18:3, 2-18:2) + phosphatidylethanolamine (1-18:1, 2-18:1) <=> triglyceride (1-18:3, 2-18:2, 3-18:1) + 1-acylglycerophosphoethanolamine (18:1)  (endoplasmic reticulum membrane)
   Genes: RHTO_01945

540. PC (1-18:1, 2-18:1) diacylglycerol (1-18:3, 2-18:2) acyltransferase, ER membrane (t_0766)
   diglyceride (1-18:3, 2-18:2) + phosphatidylcholine (1-18:1, 2-18:1) <=> triglyceride (1-18:3, 2-18:2, 3-18:1) + 1-acylglycerophosphocholine (18:1)  (endoplasmic reticulum membrane)
   Genes: RHTO_01945

541. PC (1-18:1, 2-18:1) diacylglycerol (1-18:3, 2-18:3) acyltransferase, ER membrane (t_0767)
   diglyceride (1-18:3, 2-18:3) + phosphatidylcholine (1-18:1, 2-18:1) <=> triglyceride (1-18:3, 2-18:3, 3-18:1) + 1-acylglycerophosphocholine (18:1)  (endoplasmic reticulum membrane)
   Genes: RHTO_01945

542. PE (1-18:1, 2-18:1) diacylglycerol (1-18:3, 2-18:3) acyltransferase, ER membrane (t_0720)
   diglyceride (1-18:3, 2-18:3) + phosphatidylethanolamine (1-18:1, 2-18:1) <=> triglyceride (1-18:3, 2-18:3, 3-18:1) + 1-acylglycerophosphoethanolamine (18:1)  (endoplasmic reticulum membrane)
   Genes: RHTO_01945

543. PE (1-18:2, 2-18:1) diacylglycerol (1-18:3, 2-18:3) acyltransferase, ER membrane (t_0723)
   diglyceride (1-18:3, 2-18:3) + phosphatidylethanolamine (1-18:2, 2-18:1) <=> triglyceride (1-18:3, 2-18:3, 3-18:2) + 1-acylglycerophosphoethanolamine (18:1)  (endoplasmic reticulum membrane)
   Genes: RHTO_01945

544. PE (1-18:2, 2-18:2) diacylglycerol (1-18:3, 2-18:3) acyltransferase, ER membrane (t_0739)
   diglyceride (1-18:3, 2-18:3) + phosphatidylethanolamine (1-18:2, 2-18:2) <=> triglyceride (1-18:3, 2-18:3, 3-18:2) + 1-acylglycerophosphoethanolamine (18:2)  (endoplasmic reticulum membrane)
   Genes: RHTO_01945

545. PC (1-18:2, 2-18:1) diacylglycerol (1-18:3, 2-18:3) acyltransferase, ER membrane (t_0770)
   diglyceride (1-18:3, 2-18:3) + phosphatidylcholine (1-18:2, 2-18:1) <=> triglyceride (1-18:3, 2-18:3, 3-18:2) + 1-acylglycerophosphocholine (18:1)  (endoplasmic reticulum membrane)
   Genes: RHTO_01945

546. PC (1-18:2, 2-18:2) diacylglycerol (1-18:3, 2-18:3) acyltransferase, ER membrane (t_0786)
   diglyceride (1-18:3, 2-18:3) + phosphatidylcholine (1-18:2, 2-18:2) <=> triglyceride (1-18:3, 2-18:3, 3-18:2) + 1-acylglycerophosphocholine (18:2)  (endoplasmic reticulum membrane)
   Genes: RHTO_01945

547. PC (1-18:3, 2-18:2) diacylglycerol (1-18:3, 2-18:3) acyltransferase, ER membrane (t_0787)
   diglyceride (1-18:3, 2-18:3) + phosphatidylcholine (1-18:3, 2-18:2) <=> triglyceride (1-18:3, 2-18:3, 3-18:3) + 1-acylglycerophosphocholine (18:2)  (endoplasmic reticulum membrane)
   Genes: RHTO_01945

548. PE (1-18:3, 2-18:1) diacylglycerol (1-18:3, 2-18:3) acyltransferase, ER membrane (t_0724)
   diglyceride (1-18:3, 2-18:3) + phosphatidylethanolamine (1-18:3, 2-18:1) <=> triglyceride (1-18:3, 2-18:3, 3-18:3) + 1-acylglycerophosphoethanolamine (18:1)  (endoplasmic reticulum membrane)
   Genes: RHTO_01945

549. PE (1-18:3, 2-18:2) diacylglycerol (1-18:3, 2-18:3) acyltransferase, ER membrane (t_0740)
   diglyceride (1-18:3, 2-18:3) + phosphatidylethanolamine (1-18:3, 2-18:2) <=> triglyceride (1-18:3, 2-18:3, 3-18:3) + 1-acylglycerophosphoethanolamine (18:2)  (endoplasmic reticulum membrane)
   Genes: RHTO_01945

550. PE (1-18:3, 2-18:3) diacylglycerol (1-18:3, 2-18:3) acyltransferase, ER membrane (t_0746)
   diglyceride (1-18:3, 2-18:3) + phosphatidylethanolamine (1-18:3, 2-18:3) <=> triglyceride (1-18:3, 2-18:3, 3-18:3) + 1-acylglycerophosphoethanolamine (18:3)  (endoplasmic reticulum membrane)
   Genes: RHTO_01945

551. PC (1-18:3, 2-18:1) diacylglycerol (1-18:3, 2-18:3) acyltransferase, ER membrane (t_0771)
   diglyceride (1-18:3, 2-18:3) + phosphatidylcholine (1-18:3, 2-18:1) <=> triglyceride (1-18:3, 2-18:3, 3-18:3) + 1-acylglycerophosphocholine (18:1)  (endoplasmic reticulum membrane)
   Genes: RHTO_01945

552. PC (1-18:3, 2-18:3) diacylglycerol (1-18:3, 2-18:3) acyltransferase, ER membrane (t_0793)
   diglyceride (1-18:3, 2-18:3) + phosphatidylcholine (1-18:3, 2-18:3) <=> triglyceride (1-18:3, 2-18:3, 3-18:3) + 1-acylglycerophosphocholine (18:3)  (endoplasmic reticulum membrane)
   Genes: RHTO_01945

553. LPC phospholipase B (18:3), ER membrane (t_0813)
   1-acylglycerophosphocholine (18:3) + H2O => linolenate + H+ + sn-glycero-3-phosphocholine  (endoplasmic reticulum membrane)
   Genes: RHTO_01001

554. fatty-acid--CoA ligase (linolenoyl-CoA), ER membrane (t_1082)
   linolenate + CoA + ATP => linolenoyl-CoA + AMP + diphosphate  (endoplasmic reticulum membrane)
   Genes: RHTO_00058 or RHTO_04350

555. glycerol-3-phosphate acyltransferase (18:3), ER membrane (t_0185)
   linolenoyl-CoA + glycerol 3-phosphate => 1-acyl-sn-glycerol 3-phosphate (18:3) + CoA  (endoplasmic reticulum membrane)
   Genes: RHTO_03058

556. 1-acyl-sn-glycerol-3-phosphate acyltransferase (1-18:3, 2-18:1), ER membrane (t_0197)
   1-acyl-sn-glycerol 3-phosphate (18:3) + oleoyl-CoA => phosphatidate (1-18:3, 2-18:1) + CoA  (endoplasmic reticulum membrane)
   Genes: RHTO_06718

557. CDP-diacylglycerol syntase (1-18:3, 2-18:1), ER membrane (t_0286)
   phosphatidate (1-18:3, 2-18:1) + H+ + CTP <=> CDP-diacylglycerol (1-18:3, 2-18:1, 3-16:0) + diphosphate  (endoplasmic reticulum membrane)
   Genes: RHTO_01718

558. CDP-diacylglycerol syntase (1-18:3, 2-18:1), ER membrane (t_0297)
   phosphatidate (1-18:3, 2-18:1) + H+ + CTP <=> CDP-diacylglycerol (1-18:3, 2-18:1, 3-18:0) + diphosphate  (endoplasmic reticulum membrane)
   Genes: RHTO_01718

559. CDP-diacylglycerol syntase (1-18:3, 2-18:1), ER membrane (t_0305)
   phosphatidate (1-18:3, 2-18:1) + H+ + CTP <=> CDP-diacylglycerol (1-18:3, 2-18:1, 3-18:1) + diphosphate  (endoplasmic reticulum membrane)
   Genes: RHTO_01718

560. phosphatidate (1-18:3, 2-18:1) transport, ER membrane-mitochondrial membrane (t_1218)
   phosphatidate (1-18:3, 2-18:1) [endoplasmic reticulum membrane] <=> phosphatidate (1-18:3, 2-18:1) [mitochondrial membrane]

561. phosphatidate (1-18:3, 2-18:1) transport, ER membrane-Golgi membrane (t_1263)
   phosphatidate (1-18:3, 2-18:1) [endoplasmic reticulum membrane] <=> phosphatidate (1-18:3, 2-18:1) [Golgi membrane]

562. phosphatidate (1-18:3, 2-18:1) transport, ER membrane-vacuolar membrane (t_1299)
   phosphatidate (1-18:3, 2-18:1) [endoplasmic reticulum membrane] <=> phosphatidate (1-18:3, 2-18:1) [vacuolar membrane]

563. PA phosphatase (1-18:3, 2-18:1), vacuolar membrane (t_0224)
   phosphatidate (1-18:3, 2-18:1) + H2O => diglyceride (1-18:3, 2-18:1) + phosphate  (vacuolar membrane)
   Genes: RHTO_06122

564. phosphatidate (1-18:3, 2-18:1) transport, cell envelope-ER membrane (t_1380)
   phosphatidate (1-18:3, 2-18:1) [cell envelope] <=> phosphatidate (1-18:3, 2-18:1) [endoplasmic reticulum membrane]

565. 1-acyl-sn-glycerol-3-phosphate acyltransferase (1-18:3, 2-18:2), ER membrane (t_0201)
   linoleoyl-CoA + 1-acyl-sn-glycerol 3-phosphate (18:3) => phosphatidate (1-18:3, 2-18:2) + CoA  (endoplasmic reticulum membrane)
   Genes: RHTO_06718

566. PA phosphatase (1-18:3, 2-18:2), ER membrane (t_0219)
   phosphatidate (1-18:3, 2-18:2) + H2O => diglyceride (1-18:3, 2-18:2) + phosphate  (endoplasmic reticulum membrane)
   Genes: RHTO_04894

567. diacylglycerol acyltransferase (1-18:3, 2-18:2, 3-16:0), ER membrane (t_0237)
   diglyceride (1-18:3, 2-18:2) + palmitoyl-CoA => triglyceride (1-18:3, 2-18:2, 3-16:0) + CoA  (endoplasmic reticulum membrane)
   Genes: RHTO_00726 or RHTO_01962

568. diacylglycerol acyltransferase (1-18:3, 2-18:2, 3-18:0), ER membrane (t_0245)
   diglyceride (1-18:3, 2-18:2) + stearoyl-CoA => triglyceride (1-18:3, 2-18:2, 3-18:0) + CoA  (endoplasmic reticulum membrane)
   Genes: RHTO_00726 or RHTO_01962

569. diacylglycerol acyltransferase (1-18:3, 2-18:2, 3-18:1), ER membrane (t_0251)
   diglyceride (1-18:3, 2-18:2) + oleoyl-CoA => triglyceride (1-18:3, 2-18:2, 3-18:1) + CoA  (endoplasmic reticulum membrane)
   Genes: RHTO_00726 or RHTO_01962

570. diacylglycerol acyltransferase (1-18:3, 2-18:2, 3-18:2), ER membrane (t_0254)
   linoleoyl-CoA + diglyceride (1-18:3, 2-18:2) => triglyceride (1-18:3, 2-18:2, 3-18:2) + CoA  (endoplasmic reticulum membrane)
   Genes: RHTO_00726 or RHTO_01962

571. DAG kinase (1-18:3, 2-18:2), ER membrane (t_0421)
   diglyceride (1-18:3, 2-18:2) + CTP => phosphatidate (1-18:3, 2-18:2) + H+ + CDP  (endoplasmic reticulum membrane)
   Genes: RHTO_06970

572. CDP-diacylglycerol syntase (1-18:3, 2-18:2), ER membrane (t_0290)
   phosphatidate (1-18:3, 2-18:2) + H+ + CTP <=> CDP-diacylglycerol (1-18:3, 2-18:2, 3-16:0) + diphosphate  (endoplasmic reticulum membrane)
   Genes: RHTO_01718

573. CDP-diacylglycerol syntase (1-18:3, 2-18:2), ER membrane (t_0300)
   phosphatidate (1-18:3, 2-18:2) + H+ + CTP <=> CDP-diacylglycerol (1-18:3, 2-18:2, 3-18:0) + diphosphate  (endoplasmic reticulum membrane)
   Genes: RHTO_01718

574. CDP-diacylglycerol syntase (1-18:3, 2-18:2), ER membrane (t_0307)
   phosphatidate (1-18:3, 2-18:2) + H+ + CTP <=> CDP-diacylglycerol (1-18:3, 2-18:2, 3-18:1) + diphosphate  (endoplasmic reticulum membrane)
   Genes: RHTO_01718

575. CDP-diacylglycerol syntase (1-18:3, 2-18:2), ER membrane (t_0310)
   phosphatidate (1-18:3, 2-18:2) + H+ + CTP <=> CDP-diacylglycerol (1-18:3, 2-18:2, 3-18:2) + diphosphate  (endoplasmic reticulum membrane)
   Genes: RHTO_01718

576. phosphatidate (1-18:3, 2-18:2) transport, lipid particle-ER membrane (t_1211)
   phosphatidate (1-18:3, 2-18:2) [lipid particle] <=> phosphatidate (1-18:3, 2-18:2) [endoplasmic reticulum membrane]

577. phosphatidate (1-18:3, 2-18:2) transport, ER membrane-mitochondrial membrane (t_1222)
   phosphatidate (1-18:3, 2-18:2) [endoplasmic reticulum membrane] <=> phosphatidate (1-18:3, 2-18:2) [mitochondrial membrane]

578. phosphatidate (1-18:3, 2-18:2) transport, ER membrane-Golgi membrane (t_1267)
   phosphatidate (1-18:3, 2-18:2) [endoplasmic reticulum membrane] <=> phosphatidate (1-18:3, 2-18:2) [Golgi membrane]

579. phosphatidate (1-18:3, 2-18:2) transport, ER membrane-vacuolar membrane (t_1303)
   phosphatidate (1-18:3, 2-18:2) [endoplasmic reticulum membrane] <=> phosphatidate (1-18:3, 2-18:2) [vacuolar membrane]

580. PA phosphatase (1-18:3, 2-18:2), vacuolar membrane (t_0228)
   phosphatidate (1-18:3, 2-18:2) + H2O => diglyceride (1-18:3, 2-18:2) + phosphate  (vacuolar membrane)
   Genes: RHTO_06122

581. phosphatidate (1-18:3, 2-18:2) transport, cell envelope-ER membrane (t_1384)
   phosphatidate (1-18:3, 2-18:2) [cell envelope] <=> phosphatidate (1-18:3, 2-18:2) [endoplasmic reticulum membrane]

582. CDP transport, cytoplasm-ER membrane (r_3539)
   CDP [cytoplasm] <=> CDP [endoplasmic reticulum membrane]
   Note: Modeling reaction required for intercellular transport, gene unknown

583. ethanolaminephosphotransferase (1-18:3, 2-18:2), ER membrane (t_0430)
   diglyceride (1-18:3, 2-18:2) + CDP-ethanolamine => phosphatidylethanolamine (1-18:3, 2-18:2) + H+ + CMP  (endoplasmic reticulum membrane)
   Genes: RHTO_06571

584. PE methyltransferase (1-18:3, 2-18:2), ER membrane (t_0394)
   phosphatidylethanolamine (1-18:3, 2-18:2) + S-adenosyl-L-methionine => phosphatidyl-N-methylethanolamine (1-18:3, 2-18:2) + H+ + S-adenosyl-L-homocysteine  (endoplasmic reticulum membrane)
   Genes: RHTO_03783

585. phosphatidyl-N-methylethanolamine methyltransferase (1-18:3, 2-18:2), ER membrane (t_0403)
   phosphatidyl-N-methylethanolamine (1-18:3, 2-18:2) + S-adenosyl-L-methionine => phosphatidyl-N,N-dimethylethanolamine (1-18:3, 2-18:2) + H+ + S-adenosyl-L-homocysteine  (endoplasmic reticulum membrane)
   Genes: RHTO_03783

586. phosphatidyl-N,N-dimethylethanolamine methyltransferase (1-18:3, 2-18:2), ER membrane (t_0412)
   phosphatidyl-N,N-dimethylethanolamine (1-18:3, 2-18:2) + S-adenosyl-L-methionine => phosphatidylcholine (1-18:3, 2-18:2) + H+ + S-adenosyl-L-homocysteine  (endoplasmic reticulum membrane)
   Genes: RHTO_03783

587. PC phospholipase B (1-18:3, 2-18:2), ER membrane (t_0799)
   phosphatidylcholine (1-18:3, 2-18:2) + H2O => linoleate + 1-acylglycerophosphocholine (18:3) + H+  (endoplasmic reticulum membrane)
   Genes: RHTO_01001

588. fatty-acid--CoA ligase (octadecadienoate), ER membrane (t_0033)
   linoleate + CoA + ATP => linoleoyl-CoA + AMP + diphosphate  (endoplasmic reticulum membrane)
   Genes: RHTO_00058 or RHTO_04350
   Note: Included by getModelFromHomology

589. linoleoyl-CoA desaturase (n-C18:2CoA - n-C18:3CoA), ER membrane (t_0179)
   linoleoyl-CoA + H+ + oxygen + NADH => linolenoyl-CoA + 2 H2O + NAD  (endoplasmic reticulum membrane)

590. dihydroxyacetone phosphate acyltransferase (18:3), ER membrane (t_0189)
   linolenoyl-CoA + dihydroxyacetone phosphate => acylglycerone phosphate (18:3) + CoA  (endoplasmic reticulum membrane)
   Genes: RHTO_03058

591. acyl dhap reductase (18:3), ER membrane (t_0193)
   acylglycerone phosphate (18:3) + H+ + NADPH => 1-acyl-sn-glycerol 3-phosphate (18:3) + NADP+  (endoplasmic reticulum membrane)
   Genes: RHTO_03193

592. 1-acyl-sn-glycerol-3-phosphate acyltransferase (1-18:3, 2-18:3), ER membrane (t_0204)
   linolenoyl-CoA + 1-acyl-sn-glycerol 3-phosphate (18:3) => phosphatidate (1-18:3, 2-18:3) + CoA  (endoplasmic reticulum membrane)
   Genes: RHTO_06718

593. PA phosphatase (1-18:3, 2-18:3), ER membrane (t_0222)
   phosphatidate (1-18:3, 2-18:3) + H2O => diglyceride (1-18:3, 2-18:3) + phosphate  (endoplasmic reticulum membrane)
   Genes: RHTO_04894

594. diacylglycerol acyltransferase (1-18:3, 2-18:3, 3-16:0), ER membrane (t_0240)
   diglyceride (1-18:3, 2-18:3) + palmitoyl-CoA => triglyceride (1-18:3, 2-18:3, 3-16:0) + CoA  (endoplasmic reticulum membrane)
   Genes: RHTO_00726 or RHTO_01962

595. diacylglycerol acyltransferase (1-18:3, 2-18:3, 3-18:0), ER membrane (t_0247)
   diglyceride (1-18:3, 2-18:3) + stearoyl-CoA => triglyceride (1-18:3, 2-18:3, 3-18:0) + CoA  (endoplasmic reticulum membrane)
   Genes: RHTO_00726 or RHTO_01962

596. diacylglycerol acyltransferase (1-18:3, 2-18:3, 3-18:1), ER membrane (t_0252)
   diglyceride (1-18:3, 2-18:3) + oleoyl-CoA => triglyceride (1-18:3, 2-18:3, 3-18:1) + CoA  (endoplasmic reticulum membrane)
   Genes: RHTO_00726 or RHTO_01962

597. diacylglycerol acyltransferase (1-18:3, 2-18:3, 3-18:2), ER membrane (t_0255)
   linoleoyl-CoA + diglyceride (1-18:3, 2-18:3) => triglyceride (1-18:3, 2-18:3, 3-18:2) + CoA  (endoplasmic reticulum membrane)
   Genes: RHTO_00726 or RHTO_01962

598. diacylglycerol acyltransferase (1-18:3, 2-18:3, 3-18:3), ER membrane (t_0256)
   linolenoyl-CoA + diglyceride (1-18:3, 2-18:3) => triglyceride (1-18:3, 2-18:3, 3-18:3) + CoA  (endoplasmic reticulum membrane)
   Genes: RHTO_00726 or RHTO_01962

599. DAG kinase (1-18:3, 2-18:3), ER membrane (t_0424)
   diglyceride (1-18:3, 2-18:3) + CTP => phosphatidate (1-18:3, 2-18:3) + H+ + CDP  (endoplasmic reticulum membrane)
   Genes: RHTO_06970

600. CDP-diacylglycerol syntase (1-18:3, 2-18:3), ER membrane (t_0293)
   phosphatidate (1-18:3, 2-18:3) + H+ + CTP <=> CDP-diacylglycerol (1-18:3, 2-18:3, 3-16:0) + diphosphate  (endoplasmic reticulum membrane)
   Genes: RHTO_01718

601. CDP-diacylglycerol syntase (1-18:3, 2-18:3), ER membrane (t_0302)
   phosphatidate (1-18:3, 2-18:3) + H+ + CTP <=> CDP-diacylglycerol (1-18:3, 2-18:3, 3-18:0) + diphosphate  (endoplasmic reticulum membrane)
   Genes: RHTO_01718

602. CDP-diacylglycerol syntase (1-18:3, 2-18:3), ER membrane (t_0308)
   phosphatidate (1-18:3, 2-18:3) + H+ + CTP <=> CDP-diacylglycerol (1-18:3, 2-18:3, 3-18:1) + diphosphate  (endoplasmic reticulum membrane)
   Genes: RHTO_01718

603. CDP-diacylglycerol syntase (1-18:3, 2-18:3), ER membrane (t_0311)
   phosphatidate (1-18:3, 2-18:3) + H+ + CTP <=> CDP-diacylglycerol (1-18:3, 2-18:3, 3-18:2) + diphosphate  (endoplasmic reticulum membrane)
   Genes: RHTO_01718

604. CDP-diacylglycerol syntase (1-18:3, 2-18:3), ER membrane (t_0312)
   phosphatidate (1-18:3, 2-18:3) + H+ + CTP <=> CDP-diacylglycerol (1-18:3, 2-18:3, 3-18:3) + diphosphate  (endoplasmic reticulum membrane)
   Genes: RHTO_01718

605. phosphatidate (1-18:3, 2-18:3) transport, lipid particle-ER membrane (t_1214)
   phosphatidate (1-18:3, 2-18:3) [lipid particle] <=> phosphatidate (1-18:3, 2-18:3) [endoplasmic reticulum membrane]

606. phosphatidate (1-18:3, 2-18:3) transport, ER membrane-mitochondrial membrane (t_1225)
   phosphatidate (1-18:3, 2-18:3) [endoplasmic reticulum membrane] <=> phosphatidate (1-18:3, 2-18:3) [mitochondrial membrane]

607. phosphatidate (1-18:3, 2-18:3) transport, ER membrane-Golgi membrane (t_1270)
   phosphatidate (1-18:3, 2-18:3) [endoplasmic reticulum membrane] <=> phosphatidate (1-18:3, 2-18:3) [Golgi membrane]

608. phosphatidate (1-18:3, 2-18:3) transport, ER membrane-vacuolar membrane (t_1306)
   phosphatidate (1-18:3, 2-18:3) [endoplasmic reticulum membrane] <=> phosphatidate (1-18:3, 2-18:3) [vacuolar membrane]

609. PA phosphatase (1-18:3, 2-18:3), vacuolar membrane (t_0231)
   phosphatidate (1-18:3, 2-18:3) + H2O => diglyceride (1-18:3, 2-18:3) + phosphate  (vacuolar membrane)
   Genes: RHTO_06122

610. phosphatidate (1-18:3, 2-18:3) transport, cell envelope-ER membrane (t_1387)
   phosphatidate (1-18:3, 2-18:3) [cell envelope] <=> phosphatidate (1-18:3, 2-18:3) [endoplasmic reticulum membrane]

611. ethanolaminephosphotransferase (1-18:3, 2-18:3), ER membrane (t_0433)
   diglyceride (1-18:3, 2-18:3) + CDP-ethanolamine => phosphatidylethanolamine (1-18:3, 2-18:3) + H+ + CMP  (endoplasmic reticulum membrane)
   Genes: RHTO_06571

612. PE methyltransferase (1-18:3, 2-18:3), ER membrane (t_0397)
   phosphatidylethanolamine (1-18:3, 2-18:3) + S-adenosyl-L-methionine => phosphatidyl-N-methylethanolamine (1-18:3, 2-18:3) + H+ + S-adenosyl-L-homocysteine  (endoplasmic reticulum membrane)
   Genes: RHTO_03783

613. phosphatidyl-N-methylethanolamine methyltransferase (1-18:3, 2-18:3), ER membrane (t_0406)
   phosphatidyl-N-methylethanolamine (1-18:3, 2-18:3) + S-adenosyl-L-methionine => phosphatidyl-N,N-dimethylethanolamine (1-18:3, 2-18:3) + H+ + S-adenosyl-L-homocysteine  (endoplasmic reticulum membrane)
   Genes: RHTO_03783

614. phosphatidyl-N,N-dimethylethanolamine methyltransferase (1-18:3, 2-18:3), ER membrane (t_0415)
   phosphatidyl-N,N-dimethylethanolamine (1-18:3, 2-18:3) + S-adenosyl-L-methionine => phosphatidylcholine (1-18:3, 2-18:3) + H+ + S-adenosyl-L-homocysteine  (endoplasmic reticulum membrane)
   Genes: RHTO_03783

615. PC phospholipase B (1-18:3, 2-18:3), ER membrane (t_0802)
   phosphatidylcholine (1-18:3, 2-18:3) + H2O => linolenate + 1-acylglycerophosphocholine (18:3) + H+  (endoplasmic reticulum membrane)
   Genes: RHTO_01001

616. 1-acylglycerophosphocholine (18:3) transport, ER membrane-lipid particle (t_1203)
   1-acylglycerophosphocholine (18:3) [endoplasmic reticulum membrane] <=> 1-acylglycerophosphocholine (18:3) [lipid particle]

617. phosphatidylcholine (1-18:3, 2-18:3) transport, ER membrane-lipid particle (t_1192)
   phosphatidylcholine (1-18:3, 2-18:3) [endoplasmic reticulum membrane] <=> phosphatidylcholine (1-18:3, 2-18:3) [lipid particle]

618. phosphatidylcholine (1-18:3, 2-18:3) transport, ER membrane-mitochondrial membrane (t_1252)
   phosphatidylcholine (1-18:3, 2-18:3) [endoplasmic reticulum membrane] <=> phosphatidylcholine (1-18:3, 2-18:3) [mitochondrial membrane]

619. phosphatidylcholine (1-18:3, 2-18:3) transport, ER membrane-cell envelope (t_1360)
   phosphatidylcholine (1-18:3, 2-18:3) [endoplasmic reticulum membrane] <=> phosphatidylcholine (1-18:3, 2-18:3) [cell envelope]

620. PC phospholipase B (1-18:3, 2-18:3), cell envelope (t_0811)
   phosphatidylcholine (1-18:3, 2-18:3) + H2O => 1-acylglycerophosphocholine (18:3) + linolenate + H+  (cell envelope)
   Genes: RHTO_04785

621. LPC phospholipase B (18:3), cell envelope (t_0815)
   1-acylglycerophosphocholine (18:3) + H2O => linolenate + H+ + sn-glycero-3-phosphocholine  (cell envelope)
   Genes: RHTO_04785

622. PC phospholipase D (1-18:3, 2-18:3), cell envelope (t_0875)
   phosphatidylcholine (1-18:3, 2-18:3) + H2O => phosphatidate (1-18:3, 2-18:3) + choline + H+  (cell envelope)
   Genes: RHTO_04526 or RHTO_05769

623. choline transport (r_1684)
   choline [cell envelope] <=> choline [cytoplasm]
   Note: Modeling reaction required for intercellular transport, gene unknown

624. Protein PNS1 (pH nine-sensitive protein 1) (r_4332)
   choline [cytoplasm] <=> choline [extracellular]
   Genes: RHTO_04601
   Note: Included by getModelFromHomology

625. choline transport (r_1125)
   choline [extracellular] + H+ [extracellular] => choline [cytoplasm] + H+ [cytoplasm]
   Genes: RHTO_05288
   Note: Included by getModelFromHomology

626. phosphatidylethanolamine (1-18:3, 2-18:3) transport, ER membrane-lipid particle (t_1201)
   phosphatidylethanolamine (1-18:3, 2-18:3) [endoplasmic reticulum membrane] <=> phosphatidylethanolamine (1-18:3, 2-18:3) [lipid particle]

627. PE phospholipase A2 (1-18:3, 2-18:3), lipid particle (t_1081)
   phosphatidylethanolamine (1-18:3, 2-18:3) + H2O => linolenate + 1-acylglycerophosphoethanolamine (18:3) + H+  (lipid particle)
   Genes: RHTO_07034

628. lysoPE (1-18:3) oleoyl-CoA acyltransferase, lipid particle (t_1062)
   1-acylglycerophosphoethanolamine (18:3) + oleoyl-CoA => phosphatidylethanolamine (1-18:3, 2-18:1) + CoA  (lipid particle)
   Genes: RHTO_07037

629. PE phospholipase A2 (1-18:3, 2-18:1), lipid particle (t_1074)
   phosphatidylethanolamine (1-18:3, 2-18:1) + H2O => 1-acylglycerophosphoethanolamine (18:3) + H+ + oleate  (lipid particle)
   Genes: RHTO_07034

630. lysoPE (1-18:3) linoleoyl-CoA acyltransferase, lipid particle (t_1066)
   linoleoyl-CoA + 1-acylglycerophosphoethanolamine (18:3) => phosphatidylethanolamine (1-18:3, 2-18:2) + CoA  (lipid particle)
   Genes: RHTO_07037

631. PE phospholipase A2 (1-18:3, 2-18:2), lipid particle (t_1078)
   phosphatidylethanolamine (1-18:3, 2-18:2) + H2O => linoleate + 1-acylglycerophosphoethanolamine (18:3) + H+  (lipid particle)
   Genes: RHTO_07034

632. lysoPE (1-18:3) linolenoyl-CoA acyltransferase, lipid particle (t_1069)
   linolenoyl-CoA + 1-acylglycerophosphoethanolamine (18:3) => phosphatidylethanolamine (1-18:3, 2-18:3) + CoA  (lipid particle)
   Genes: RHTO_07037

633. 1-acylglycerophosphoethanolamine (18:3) transport, ER membrane-lipid particle (t_1205)
   1-acylglycerophosphoethanolamine (18:3) [endoplasmic reticulum membrane] <=> 1-acylglycerophosphoethanolamine (18:3) [lipid particle]

634. phosphatidylethanolamine (1-18:3, 2-18:2) transport, ER membrane-lipid particle (t_1198)
   phosphatidylethanolamine (1-18:3, 2-18:2) [endoplasmic reticulum membrane] <=> phosphatidylethanolamine (1-18:3, 2-18:2) [lipid particle]

635. phosphatidylethanolamine (1-18:3, 2-18:1) transport, ER membrane-lipid particle (t_1194)
   phosphatidylethanolamine (1-18:3, 2-18:1) [endoplasmic reticulum membrane] <=> phosphatidylethanolamine (1-18:3, 2-18:1) [lipid particle]

636. phosphatidylethanolamine (1-18:3, 2-18:3) transport, mitochondrial membrane-ER membrane (t_1243)
   phosphatidylethanolamine (1-18:3, 2-18:3) [mitochondrial membrane] <=> phosphatidylethanolamine (1-18:3, 2-18:3) [endoplasmic reticulum membrane]

637. phosphatidylethanolamine (1-18:3, 2-18:3) transport, Golgi membrane-ER membrane (t_1297)
   phosphatidylethanolamine (1-18:3, 2-18:3) [Golgi membrane] <=> phosphatidylethanolamine (1-18:3, 2-18:3) [endoplasmic reticulum membrane]

638. phosphatidylethanolamine (1-18:3, 2-18:3) transport, vacuolar membrane-ER membrane (t_1333)
   phosphatidylethanolamine (1-18:3, 2-18:3) [vacuolar membrane] <=> phosphatidylethanolamine (1-18:3, 2-18:3) [endoplasmic reticulum membrane]

639. phosphatidylethanolamine (1-18:3, 2-18:3) transport, ER membrane-cell envelope (t_1369)
   phosphatidylethanolamine (1-18:3, 2-18:3) [endoplasmic reticulum membrane] <=> phosphatidylethanolamine (1-18:3, 2-18:3) [cell envelope]

640. PE phospholipase B (1-18:3, 2-18:3), cell envelope (t_0824)
   phosphatidylethanolamine (1-18:3, 2-18:3) + H2O => linolenate + 1-acylglycerophosphoethanolamine (18:3) + H+  (cell envelope)
   Genes: RHTO_04785

641. LPE phospholipase B (18:3), cell envelope (t_0826)
   1-acylglycerophosphoethanolamine (18:3) + H2O => linolenate + H+ + sn-glycero-3-phosphoethanolamine  (cell envelope)
   Genes: RHTO_04785

642. cholinephosphotransferase (1-18:3, 2-18:3), ER membrane (t_0442)
   diglyceride (1-18:3, 2-18:3) + CDP-choline => phosphatidylcholine (1-18:3, 2-18:3) + H+ + CMP  (endoplasmic reticulum membrane)
   Genes: RHTO_00276

643. diglyceride (1-18:3, 2-18:3) transport, ER membrane-Golgi membrane (t_1261)
   diglyceride (1-18:3, 2-18:3) [endoplasmic reticulum membrane] <=> diglyceride (1-18:3, 2-18:3) [Golgi membrane]

644. 1-acyl-sn-glycerol-3-phosphate acyltransferase (1-16:0, 2-18:3), ER membrane (t_0202)
   linolenoyl-CoA + 1-acyl-sn-glycerol 3-phosphate (16:0) => phosphatidate (1-16:0, 2-18:3) + CoA  (endoplasmic reticulum membrane)
   Genes: RHTO_06718

645. PA phosphatase (1-16:0, 2-18:3), ER membrane (t_0220)
   phosphatidate (1-16:0, 2-18:3) + H2O => diglyceride (1-16:0, 2-18:3) + phosphate  (endoplasmic reticulum membrane)
   Genes: RHTO_04894

646. diacylglycerol acyltransferase (1-16:0, 2-18:3, 3-16:0), ER membrane (t_0238)
   diglyceride (1-16:0, 2-18:3) + palmitoyl-CoA => triglyceride (1-16:0, 2-18:3, 3-16:0) + CoA  (endoplasmic reticulum membrane)
   Genes: RHTO_00726 or RHTO_01962

647. DAG kinase (1-16:0, 2-18:3), ER membrane (t_0422)
   diglyceride (1-16:0, 2-18:3) + CTP => phosphatidate (1-16:0, 2-18:3) + H+ + CDP  (endoplasmic reticulum membrane)
   Genes: RHTO_06970

648. CDP-diacylglycerol syntase (1-16:0, 2-18:3), ER membrane (t_0291)
   phosphatidate (1-16:0, 2-18:3) + H+ + CTP <=> CDP-diacylglycerol (1-16:0, 2-18:3, 3-16:0) + diphosphate  (endoplasmic reticulum membrane)
   Genes: RHTO_01718